Reaction: Oxaloacetate <-> Pyruvate + CO2 (SABIO-RK)

Arabidopsis thaliana: malate dehydrogenase (oxaloacetate-decarboxylating) (NADP+) (EC 1.1.1.40), NADP-ME1 (O82191). Source: Arabidopsis thaliana NADP-malic enzyme isoforms: high degree of identity but clearly distinct properties (PMID 18288573).
  - Oxaloacetate => Pyruvate + CO2; recombinant; pH 5.5, 30 °C; concentration(Oxaloacetate) 0.001 M, kcat 7.7 ± 0.3 s^-1
Arabidopsis thaliana: malate dehydrogenase (oxaloacetate-decarboxylating) (NADP+) (EC 1.1.1.40), NADP-ME4 (Q9CA83). Source: Arabidopsis thaliana NADP-malic enzyme isoforms: high degree of identity but clearly distinct properties (PMID 18288573).
  - Oxaloacetate => Pyruvate + CO2; recombinant; pH 5.5, 30 °C; concentration(Oxaloacetate) 0.001 M, kcat 11.8 ± 0.6 s^-1
Arabidopsis thaliana: malate dehydrogenase (oxaloacetate-decarboxylating) (NADP+) (EC 1.1.1.40), NADP-ME2 (Q9LYG3). Source: Arabidopsis thaliana NADP-malic enzyme isoforms: high degree of identity but clearly distinct properties (PMID 18288573).
  - Oxaloacetate => CO2 + Pyruvate; recombinant; pH 5.5, 30 °C; kcat 12.2 ± 0.6 s^-1, concentration(Oxaloacetate) 0.001 M
Arabidopsis thaliana: malate dehydrogenase (oxaloacetate-decarboxylating) (NADP+) (EC 1.1.1.40), NADP-ME3 (Q9XGZ0). Source: Arabidopsis thaliana NADP-malic enzyme isoforms: high degree of identity but clearly distinct properties (PMID 18288573).
  - Oxaloacetate => CO2 + Pyruvate; recombinant; pH 5.5, 30 °C; kcat 45.1 ± 2.1 s^-1, concentration(Oxaloacetate) 0.001 M
Bos taurus: 4-hydroxy-2-oxoglutarate aldolase (EC 4.1.3.16), HOGA1 (Q0P5I5). Source: 2-Keto-4-hydroxyglutarate aldolase: purification and characterization of the homogeneous enzyme from bovine kidney (PMID 1587831).
  - Oxaloacetate => Pyruvate + CO2; tissue kidney; rate law Michaelis-Menten; pH 8.3, 37 °C; Km(Oxaloacetate) 0.164 M, Vmax 2.117e-05 mol s^-1 g^-1, concentration(unknown compound) 0.00412 mg/ml
Burkholderia xenovorans LB400: 4-hydroxy-2-oxovalerate aldolase (EC 4.1.3.39), bphI (P51015), bphJ (Q79AF6), bphI (P51015). Source: Characterization of an aldolase-dehydrogenase complex that exhibits substrate channeling in the polychlorinated biphenyls degradation pathway (PMID 19476337).
  - Oxaloacetate => CO2 + Pyruvate; cofactor Mn2+; rate law Michaelis-Menten; recombinant; pH 8, 25 °C; Km(Oxaloacetate) 0.0075 ± 0.0004 M, kcat/Km(Oxaloacetate) 2200 ± 100 M s^-1, concentration(unknown compound) 0.002 mg/ml, kcat 16.5 ± 0.5 s^-1, concentration(Oxaloacetate) 0.00075 to 0.075 M, concentration(Mn2+) 0.001 M
Cavia porcellus: oxaloacetate decarboxylase (EC 4.1.1.112). Source: Mitochondrial oxaloacetate decarboxylase from rat liver (PMID 4407365).
  - Oxaloacetate => CO2 + Pyruvate; tissue liver
Escherichia coli: 4-hydroxy-2-oxoheptanedioate aldolase (EC 4.1.2.52), hpcH (Q47098). Source: Purification and biochemical characterization of a pyruvate-specific class II aldolase, HpaI (PMID 15996099).
  - Oxaloacetate => CO2 + Pyruvate; cofactor Co2+; rate law Substrate inhibition; recombinant; pH 8, 25 °C; kcat/Km(Oxaloacetate) 6.33e+05 M^-1 s^-1, Km(Oxaloacetate) 0.00137 ± 0.00015 M, kcat 866.8 ± 6.52 s^-1, concentration(Co2+) 0.0005 M, Ki(Oxaloacetate) 0.0041 ± 0.00052 M
Homo sapiens: malate dehydrogenase (oxaloacetate-decarboxylating) (NADP+) (EC 1.1.1.40), ME1 (P48163). Source: Purification and properties of cytosolic and mitochondrial malic enzyme isolated  from human brain (PMID 7757881).
  - Oxaloacetate => CO2 + Pyruvate; tissue brain; activated by Mn2+
Homo sapiens: oxaloacetate decarboxylase (EC 4.1.1.112).
  - Oxaloacetate => Pyruvate + CO2; rate law Michaelis-Menten; recombinant; pH 7.4, 25 °C; Vmax 3.5e-06 mol s^-1 g^-1, concentration(Mg2+) 0.001 M, Km(Oxaloacetate) 3.2e-05 M, concentration(Oxaloacetate) 0 to 0.001 M
  - Oxaloacetate => CO2 + Pyruvate; rate law Competitive inhibition; recombinant; pH 7.4, 25 °C; concentration(Mg2+) 0.001 M, Ki(Oxalate) 9.3e-07 M, concentration(Oxaloacetate) 0 to 0.0015 M, concentration(Oxalate) 0 to 2e-05 M
Lactococcus lactis subsp. lactis bv. Diacetylactis: oxaloacetate decarboxylase (EC 4.1.1.112), citM (Q7X4Z5). Source: Characterization of an oxaloacetate decarboxylase that belongs to the malic enzyme family (PMID 15251467).
  - Oxaloacetate => Pyruvate + CO2; rate law Michaelis-Menten; recombinant; pH 4.4, 50 °C; concentration(Oxaloacetate) 0.001 M, kcat/Km(Oxaloacetate) 3.9e+04 M^-1 s^-1, kcat 20.26 s^-1, Km(Oxaloacetate) 0.00052 ± 3e-05 M, concentration(unknown compound) 0.0025 mg/ml
Pseudomonas putida: 4-hydroxy-4-methyl-2-oxoglutarate aldolase (EC 4.1.3.17).
  - Oxaloacetate => Pyruvate + CO2; rate law Michaelis-Menten; recombinant; pH 8, 25 °C; Km(Oxaloacetate) 3.6e-05 ± 4e-06 M, kcat 1.52 ± 0.09 s^-1, kcat/Km(Oxaloacetate) 4200 M^-1 s^-1, concentration(Mn2+) 0.001 M
Pseudomonas putida: 4-hydroxy-4-methyl-2-oxoglutarate aldolase (EC 4.1.3.17), Pput_1361 (A5W059). Source: Structural and kinetic characterization of 4-hydroxy-4-methyl-2-oxoglutarate/4-carboxy-4-hydroxy-2-oxoadipate aldolase, a protocatechuate degradation enzyme evolutionarily convergent with the HpaI and DmpG pyruvate aldolases (PMID 20843800).
  - Oxaloacetate => Pyruvate + CO2; cofactor Mg2+; rate law Michaelis-Menten; recombinant; pH 8, 25 °C; Km(Oxaloacetate) 0.0003 ± 3e-05 M, kcat 1.85 ± 0.18 s^-1, kcat/Km(Oxaloacetate) 6200 M^-1 s^-1, concentration(Mg2+) 0.001 M
  - Oxaloacetate => CO2 + Pyruvate; cofactor Mg2+; rate law Substrate inhibition; recombinant; pH 8, 25 °C; concentration(Mg2+) 0.001 M, Ki(Oxaloacetate) 0.00037 ± 4e-05 M
  - Oxaloacetate => CO2 + Pyruvate; cofactor Mn2+; rate law Substrate inhibition; recombinant; pH 8, 25 °C; concentration(Mn2+) 0.001 M, Ki(Oxaloacetate) 0.00025 ± 3e-05 M
Rattus norvegicus: oxaloacetate decarboxylase (EC 4.1.1.112).
  - Oxaloacetate => Pyruvate + CO2; rate law Substrate inhibition; pH 7.2, 30 °C; Km(Oxaloacetate) 0.00023 M, concentration(Oxaloacetate) 0 to 0.002 M, Vmax 9.334e-06 katal g^-1
Rattus norvegicus: oxaloacetate decarboxylase (EC 4.1.1.112). Source: Mitochondrial oxaloacetate decarboxylase from rat liver (PMID 4407365).
  - Oxaloacetate => Pyruvate + CO2; tissue liver; rate law Michaelis-Menten; pH 7.2, 30 °C; Km(Oxaloacetate) 0.00055 M, Vmax 2.05e-06 katal g^-1, concentration(Oxaloacetate) 0 to 0.01 M
  - Oxaloacetate => CO2 + Pyruvate; tissue kidney; specific enz. activity 1.417e-07 ± 4e-08 katal g^-1, concentration(Oxaloacetate) 0.005 M
Rattus norvegicus: oxaloacetate decarboxylase (EC 4.1.1.112). Source: Oxaloacetate decarboxylases of rat liver (PMID 4778267).
  - Oxaloacetate => Pyruvate + CO2; tissue liver; inhibited by Phosphoenolpyruvate; concentration(Oxaloacetate) 0.002 M, IC50(Phosphoenolpyruvate) 0.0282 M, concentration(Phosphoenolpyruvate) 0.001 to 0.1 M
  - Oxaloacetate => CO2 + Pyruvate; tissue liver; concentration(Oxaloacetate) 0.002 M, specific enz. activity 0 mol s^-1 g^-1
Rattus norvegicus: oxaloacetate decarboxylase (EC 4.1.1.112), Pck1 (P07379). Source: Kinetic mechanism of phosphoenolpyruvate carboxykinase (GTP) from rat liver cytosol. Product inhibition, isotope exchange at equilibrium, and partial reactions (PMID 649593).
  - Oxaloacetate => CO2 + Pyruvate; tissue liver; activated by GDP; rate law Catalytic activation; pH 8, 37 °C; concentration(GDP) 0.0005 to 0.002 M, Activation constant(GDP) 0.001 M
Rattus norvegicus: phosphoenolpyruvate carboxykinase (GTP) (EC 4.1.1.32), Pck1 (P07379). Source: Kinetic studies with cytosol and mitochondrial phosphoenolpyruvate carboxykinases (PMID 5495152).
  - Oxaloacetate => Pyruvate + CO2; tissue liver; cofactor Mn2+; rate law Michaelis-Menten; pH 7, 37 °C; concentration(Oxaloacetate) 3e-06 to 5e-05 M, concentration(unknown compound) 3.333e-09 to 8.333e-09 katal l^-1, Km(Oxaloacetate) 2e-06 to 3e-06 M, concentration(Mn2+) 0.001 M, concentration(Mn2+) 0.001 M
Saccharomyces cerevisiae: oxaloacetate decarboxylase (EC 4.1.1.112), PCK1 (P10963). Source: Mutation Arg336 to Lys in Saccharomyces cerevisiae phosphoenolpyruvate carboxykinase originates an enzyme with increased oxaloacetate decarboxylase activity (PMID 11277994).
  - Oxaloacetate => CO2 + Pyruvate; cofactor Mn2+; rate law Michaelis-Menten; recombinant; pH 7.8, 30 °C; Km(Oxaloacetate) 0.00014 ± 4e-05 M, concentration(Mn2+) 0.0002 M, Vmax 4.5e-06 ± 1.5e-06 mol s^-1 g^-1, concentration(Oxaloacetate) 0 to 0.0005 M
  - Oxaloacetate => Pyruvate + CO2; cofactor Mn2+
  - Oxaloacetate => CO2 + Pyruvate; cofactor Mn2+
Treponema denticola: cystathionine gamma-lyase (EC 4.4.1.1). Source: Treponema denticola cystalysin catalyzes beta-desulfination of L-cysteine sulfinic acid and beta-decarboxylation of L-aspartate and oxalacetate (PMID 14623084).
  - Oxaloacetate => Pyruvate + CO2; recombinant; pH 7.4; Km(Oxaloacetate) 0.013 ± 0.002 M, kcat/Km(Oxaloacetate) 11 ± 2 M^-1 s^-1, kcat 0.15 ± 0.01 s^-1